Organism: Arabidopsis thaliana
Source: AraCyc 15.0

Steps:
1. L-homoserine + ATP => H+ + O-phospho-L-homoserine + ADP (EC 2.7.1.39)
   enzyme: homoserine kinase, encoded by AT4G35295.1; evidence: computational
   enzyme: homoserine kinase, encoded by HSK (AT2G17265.1); prosthetic groups: Mg2+, K+; located in chloroplast; evidence: computational, experimental, PMID 15703056, 10562426. Note: The enzyme has substrate specificity for L-homoserine. D-homoserine, L- and D-serine cannot be used as substrates. The Km for homoserine is 0.40 mM. The Km for ATP is 0.32 mM.   This enzyme has a broad pH optimum between 7 and 9.  The enzyme activity increases with temperature up to 47 oC.  K+ and Mg 2+are required for the enzyme activity. The maximum enzyme activity is attained with K+ between 20 and 40 mM. The enzyme activity is 20 times higher with 3mM Mg2+ than without Mg.  The enzyme is not feedback inhibited by lysine, threonine or methionine.
2. L-cysteine + O-phospho-L-homoserine => L-cystathionine + phosphate (EC 2.5.1)
   enzyme: cystathionine gamma-synthase, encoded by AT1G33320.1; evidence: computational
   enzyme: cystathionine γ-synthase, encoded by AT3G01120.1; evidence: experimental, PMID 9531508
3. L-cystathionine => H+ + 2-aminoprop-2-enoate + L-homocysteine (EC 4.4.1.8)
   enzyme: AT4G23590.1, encoded by AT4G23590.1
   enzyme: AT3G57050.1, encoded by AT3G57050.1; evidence: computational
4. S-methyl-L-methionine + L-homocysteine => H+ + 2 L-methionine (EC 2.1.1.10)
   enzyme: homocysteine S-methyltransferase, encoded by AT3G22740.1; evidence: computational
   enzyme: S-methylmethionine:homocysteine S-methyltransferase, encoded by AT3G63250.1; Km S-methyl-L-methionine 50 µM; evidence: experimental, PMID 10747987
   enzyme: homocysteine S-methyltransferase, encoded by AT3G63250.1, AT3G25900.1; evidence: computational, experimental, PMID 10747987
   enzyme: S-methylmethionine:homocysteine S-methyltransferase, encoded by AT3G25900.1; inhibited by L-methionine; Km S-methyl-L-methionine 29 µM; evidence: experimental, PMID 10747987. Note: The enzyme is strongly inhibited by L-methionine.
5. S-adenosyl-L-methionine + L-homocysteine => H+ + S-adenosyl-L-homocysteine + L-methionine (EC 2.1.1)
   enzyme: homocysteine S-methyltransferase, encoded by AT3G25900.1, AT3G63250.1; evidence: computational, experimental, PMID 10747987
   follows step 3
6. N5-methyl--tetrahydropteroyl tri-L-glutamate + L-homocysteine => tetrahydropteroyl tri-L-glutamate + L-methionine (EC 2.1.1.14)
   enzyme: methionine synthase, encoded by AT3G03780.1; evidence: experimental, PMID 15024005
   enzyme: 5-methyltetrahydropteroyltriglutamate:homocysteine S-methyltransferase, encoded by AT5G17920.1; evidence: experimental, PMID 15024005. Note: An Arabidopsis cDNA coding for methionine synthase (MS) was isolated using primers deduced from the MS sequences of Catharanthus roseus and Catharanthus blumei. The enzyme was cytosolic as confirmed by polyclonal antibodies raised against the recombinant Arabidopsis thaliana methionine synthase. This result was discussed as a result of cellular compartimentation for methionine biosynthesis, with the chloroplast catalyzing the conversion from cysteine to homocysteine and the cytosol producing methionine from homocysteine. Souther blot analysis suggested the existence of one gene copy for MS in Arabidopsis thaliana.
   enzyme: AT5G20980.1, encoded by AT5G20980.1; evidence: computational
   follows step 4, 3

Genes (13): AT4G35295, HSK, AT1G33320, MTO1, AT4G23590, CBL, HMT3, HMT2, HMT-1, MS2, ATMS1, MS3, CORI3

The pathway described above is: L-methionine biosynthesis II

Identifier: PWY-702
Synonyms: L-methionine biosynthesis via O-phospho-homoserine
Pathway class: L-methionine De Novo Biosynthesis
Part of: superpathway of L-lysine, L-threonine and L-methionine biosynthesis II
Linked pathways: L-methionine -> S-adenosyl-L-methionine biosynthesis; L-homoserine -> L-homoserine biosynthesis
Evidence: experimental
References: PMID 11788756, 9531508, 9636232, 10747987

Summary:
Methionine biosynthesis in plants differs from that in microorganisms. O-phospho-homoserine, instead of O-succinyl-homoserine, is the intermediate converting homoserine to cystathionine. Plants can utilize 5-methyltetrahydropteroyltriglutamate, S-methylmethionine, and S-adenosylmethionine as methyl donors in converting homocysteine to methionine.
